D-glycero-D-manno-heptose 7-phosphate biosynthesis in Salmonella heidelberg (strain SL476)

Class: Carbohydrate biosynthesis

Sub-pathway: D-glycero-alpha-D-manno-heptose 7-phosphate and D-glycero-beta-D-manno-heptose 7-phosphate from sedoheptulose 7-phosphate
Step 1 of 1: Phosphoheptose isomerase, gene gmhA (SeHA_C0351), UniProt B4T7P3, EC 5.3.1.28
  2 D-sedoheptulose 7-phosphate = D-glycero-alpha-D-manno-heptose 7-phosphate + D-glycero-beta-D-manno-heptose 7-phosphate [RHEA:27489]
  Cofactors: Zn(2+)
  Location: Cytoplasm
  Function: Catalyzes the isomerization of sedoheptulose 7-phosphate in D-glycero-D-manno-heptose 7-phosphate.
  Evidence for the pathway: by sequence model
